MNXR206842: reaction in the MetaNetX namespace

Reaction: PMF [side 1] + SCH 57871 Glucuronide [side 1] = PMF [side 2] + SCH 57871 Glucuronide [side 2]
Mass and charge balanced. Transport between compartments.

The same reaction in each source database:
- VMH SCH_57871_GLCt2: h [extracellular] + SCH 57871 Glucuronide [extracellular] => h [cytosol] + SCH 57871 Glucuronide [cytosol]
- VMH SCH_57871_GLCt2pp: h [periplasm] + SCH 57871 Glucuronide [periplasm] => h [cytosol] + SCH 57871 Glucuronide [cytosol]
